# Alpha-amylase 2B (gene AMY2B, UniProt P19961, HMDBP02146); also called 1,4-alpha-D-glucan glucanohydrolase 2B, Carcinoid alpha-amylase

Organism: Homo sapiens
EC: 3.2.1.1
Location: Secreted
General function: Involved in catalytic activity
Domains: Alpha-amylase (PF00128), Alpha-amylase_C; (PF02806)

## Reactions
Starch + Water = Dextrin + Starch (experimental data; R02108)

## Pathways
Carbohydrate digestion and absorption (map04973); Pancreatic secretion (map04972); Starch and sucrose metabolism (map00500)

## Associated metabolites
Calcium; Chloride ion; Water; Dextrin; D-Mannose (PMID 17139284, 17016423, 10592235); Pyroglutamic acid (PMID 17139284, 17016423, 10592235); Maltotriose (PMID 17139284, 17016423, 10592235); D-Maltose (PMID 17139284, 17016423, 10592235)

## Gene Ontology
Biological process: carbohydrate metabolic process; digestion
Cellular component: extracellular region
Function: ion binding; catalytic activity; binding; cation binding
Molecular function: alpha-amylase activity; metal ion binding
Process: metabolic process; primary metabolic process; carbohydrate metabolic process

## References
PMID 14702039, PMID 15489334, PMID 2452973, PMID 3260028, PMID 2701942, PMID 2401405, PMID 8268204